antisense pathway
Signed pathway graph from BioCarta. Organism: Homo sapiens.
Genes (4): ADAR, MATR3, NONO, SFPQ

dsRNA activates or gives rise to (+) inosine RNA
dsRNA promotes (+) antisense RNA transcription (process); posttranscriptional gene silencing (process)
ADAR activates or gives rise to (+) inosine RNA
inosine RNA promotes (+) RNA editing (process)
p54nrb/PSF/Matrin3/inosine RNA is a complex of inosine RNA, MATR3, SFPQ, NONO
edited RNA activates or gives rise to (+) edited RNA
edited RNA promotes (+) RNA editing (process)